AMP biosynthesis via de novo pathway in Salmonella paratyphi C (strain RKS4594)

Class: Purine metabolism

Sub-pathway: AMP from IMP
Step 1 of 2: Adenylosuccinate synthetase, gene purA (SPC_4513), UniProt C0Q6D4, EC 6.3.4.4
  IMP + L-aspartate + GTP = N(6)-(1,2-dicarboxyethyl)-AMP + GDP + phosphate + 2 H(+) [RHEA:15753]
  Cofactors: Mg(2+)
  Location: Cytoplasm
  Evidence for the pathway: by sequence model
